MNXR191358: Se-methyl-L-selenocysteine methaneselenol-lyase (deaminating; pyruvate-forming)

Reaction: methylselenol + pyruvate + NH4(+) = Se-methyl-L-selenocysteine + H2O
Mass and charge balanced.
EC numbers: 4.4.1.1 (cystathionine gamma-lyase); 4.4.1.11 (methionine gamma-lyase); 4.4.1.13 (cysteine-S-conjugate beta-lyase); 4.4.1.16 (selenocysteine lyase)

The same reaction in each source database:
- KEGG R09366 (Se-methyl-L-selenocysteine methaneselenol-lyase (deaminating; pyruvate-forming)): Se-Methyl-L-selenocysteine + H2O <=> Pyruvate + Ammonia + Methaneselenol
- MetaCyc RXN-11063: Se-methyl-L-selenocysteine + H2O => methaneselenol + pyruvate + ammonium
- ModelSEED rxn16207 (Se-methyl-L-selenocysteine methaneselenol-lyase (deaminating; pyruvate-forming); R09366; Se-methyl-L-selenocysteine methaneselenol-lyase (deaminating; pyruvate-forming)): H2O + Se-Methylselenocysteine = NH3 + Pyruvate + Methaneselenol
- VMH HMR_7141: Water + Se-Methyl-L-Selenocysteine => Ammonium + Pyruvate + Methaneselenol
